(5E)-3-amino-4-sulfanyl-5-(sulfanylmethylidene)pyrrolidin-2-one (cpd35056) in ModelSEED biochemistry

formula C5H8N2OS2, charge 0, mass 177.259; SMILES [NH3+]C1C(=O)N/C(=C/S)C1[S-]; InChIKey BQADNJZQJRCGIG-OWOJBTEDSA-N

MetaCyc CPD-18202

Formed in:
- 4-amino-2-(methanethioyl)-5-oxo-3-sulfanylpyrrolidine-2-carboxylate => CO2 + (5E)-3-amino-4-sulfanyl-5-(sulfanylmethylidene)pyrrolidin-2-one (rxn43731)
Consumed in:
- Acceptor + (5E)-3-amino-4-sulfanyl-5-(sulfanylmethylidene)pyrrolidin-2-one <=> H+ + Donor-H2 + (5E)-3-imino-4-sulfanyl-5-(sulfanylmethylidene)pyrrolidin-2-one (rxn46628)